Relations of Homo sapiens (R)-propane-1,2-diol in Recon X, through Pathway Commons
Pathway Commons derived these pairs by rule from the database's reactions. Any PMIDs belong to those reactions, and may not test the pair.

(R)-propane-1,2-diol is produced from (R)-lactaldehyde [PMID 1537826, 9823300, 12071861].
(R)-propane-1,2-diol is used to produce (R)-lactaldehyde [PMID 2296157, 9823300, 12071861, 15987839].